A pathway curated in 1 organisms.

Members:
- Carbonic anhydrase Nec1 (EC 4.2.1.1), 1 protein: hydrogencarbonate + H(+) = CO2 + H2O

Pathway: One-carbon metabolism.
